Fosl1, Fosl2 mouse PMID:30990796
Organism: Mus musculus
Type: Gene Ontology causal activity model

Activities:
1. activity of Fosl1 [mutant phenotype: PMID 30990796]
   occurs in: macrophage [PMID 30990796]
   is causally upstream of or within inflammatory response [mutant phenotype: PMID 30990796]

2. activity of Fosl2 [mutant phenotype: PMID 30990796]
   is causally upstream of or within gene expression [mutant phenotype: PMID 30990796]

3. activity of Fosl1 [mutant phenotype: PMID 30990796]
   is causally upstream of or within gene expression [mutant phenotype: PMID 30990796]

4. activity of Fosl1 [mutant phenotype: PMID 30990796]
   is causally upstream of or within response to wounding [mutant phenotype: PMID 30990796]

5. activity of Fosl1 [mutant phenotype: PMID 30990796]
   is causally upstream of or within toll-like receptor signaling pathway [mutant phenotype: PMID 30990796]

6. activity of Fosl1 [mutant phenotype: PMID 30990796]
   is causally upstream of or within cytokine-mediated signaling pathway [mutant phenotype: PMID 30990796]

7. promoter-specific chromatin binding, enabled by Fosl1 [direct assay: PMID 30990796]

Gene products: Fosl1, Fosl2